Curated chemical-gene interactions, Comparative Toxicogenomics Database
Organism: Homo sapiens

Effects on cell and tissue processes:
- Inositol inhibits the reaction [the compound results in increased autophagy], in HeLa Cells (PMID 19325567)
- the compound results in increased autophagy, in HeLa Cells (PMID 19325567)

Compound: L 690330 (MeSH C079103)
